Text mining of the figure suggests these Homo sapiens genes: BCL2, NR1H4, F10, SLC16A1, RORA, MMP9, ACE, ACP1, RELA, BCHE, LRRK2, SELL, SIRT1, AGL, PON1, CTSA, GSR, PLAT, MME, TH, MPO, GLA, SNCA, PGR, NEK1, SELP, SELE, SYK, PRKCD, PLAU, ADA, TTR, ALPL, GAPDH, HK1, GAA, TERT, DPP4, PPARA, FLT4, TEK, FLT3, PPARD, ALK, PTK2B, HSPA8, APP, SRC, HSPA6, F2, ROCK2, PPARG, CD38, CDK2, PYGL, FGF2, PTK2, ACHE, BRAF, XDH, MMP3, MDM2, JAK2, TNF, RPS6KB1, ERBB2, IGF1R, ESR2, MMP2, PRKCA, AMPD2, HRAS, TYMP, ABCG2, ALOX12, CXCR4, AR, CYP1A1, MAPK3, PIK3CA, EGFR, EIF4E, TSC2, BCR, CD19, PTEN, BRCA1, RBL2, BAD

Caption: “Component–core target–signaling pathway” network analysis of MLSG against T2DM. (a) Network diagram linking 26 key bioactive compounds (orange diamonds) to 213 predicted protein targets (blue circles) and 15 KEGG-enriched pathways (green squares). Node size reflects degree value, with larger nodes indicating higher connectivity and stronger correlations; (b) KEGG PI3K–Akt signaling pathway map highlighting key MLSG-regulated targets (red), illustrating potential multi-target modulation relevant to T2DM pathogenesis
Paper: Elucidating Key Components and Mechanisms Underlying the Synergistic Anti-Type 2 Diabetes Effect of Morus alba L. and Siraitia grosvenorii Combination: An Integrated In Vitro Enzymology, Untargeted Metabolomics, and Network Pharmacology Approach. Fang He, et al. Antioxidants (Basel). 2025 Sep;14(9). PMC12466828, F7
Pathway figure: “Component–core target–signaling pathway” network analysis of MLSG against T2DM
